Reaction: L-histidine (MNXM1107769) + 3 H2O (WATER) = formamide (MNXM1231) + NH4(+) (MNXM729302) + L-glutamate (MNXM741173)
Mass and charge balanced.
Compounds:
- L-histidine (MNXM1107769; chebi:57595), C6H9N3O2, charge 0, SMILES [NH3+][C@@H](CC1=CNC=N1)C(=O)[O-]
- H2O (WATER; mnx:WATER), H2O, charge 0, SMILES [H]O[H]
- formamide (MNXM1231; chebi:16397), CH3NO, charge 0, SMILES [H]C(=O)N([H])[H]
- NH4(+) (MNXM729302; chebi:28938), H4N, charge 1, SMILES [H][N+]([H])([H])[H]
- L-glutamate (MNXM741173; chebi:29985), C5H8NO4, charge -1, SMILES [NH3+][C@@H](CCC(=O)[O-])C(=O)[O-]

The same reaction in each source database:
- BiGG: L-Glutamate + Ammonium + Formamide = 3 H2O H2O + L-Histidine

Names: Histidine degradation to glu l

Source identifiers: BiGG HISD_c
MetaNetX MNXR158192
